SynGO synapse annotation of Vps16
Organism: Rattus norvegicus
Type: Gene Ontology causal activity model
Rationale: From Results section: "syntaxin 1A and nSec-1/Munc18-a were efficiently co-immunoprecipitated with anti-Vps11 antibody but not by normal rabbit IgG negative controls. This interaction is specific to the syntaxin 1A and nSec-1/Munc18-a, because other core components in the neuron specific membrane fusion, such as SNAP-25 and VAMP2, did not interact (Fig. 1A). To further confirm this interaction, we performed GST-pull down assays using rat brain homogenates. The endogenous mammalian Class C Vps protein complex was efficiently retained by GST-syntaxin 1A and GST-nSec-1/Munc18-a (Fig. 1B, lane 2 and lane 5), but not GST, GST-SNAP-25, or GST-VAMP2, respectively." "Synaptosomal fractions were prepared from adult rat cortex [18,19]. The distribution profile of mammalian Class C Vps proteins was almost identical to those of syntaxin 1A, nSec-1/Munc18-a, and synaptophysin, which are found in fractions containing synaptic cytosolic and vesicular proteins" "Using primary hippocampal neuronal cultures, mammalian Class C Vps proteins also co-localized with synapsin 1-positive processes and punctate synapses (Supplemental Fig. 2)." 22/2/2018 Pim - Data supports localization to the synapse. The presynaptic location is via the interaction with SV-SNARE proteins.. Experimental description: From M&M section: "For immunoprecipitation, rat brain homogenates were lysed in modified RIPA buffer." "Primary hippocampal neuronal cultures were prepared from neonatal rat pus (Sprague-Dawley)"
Gene products: Vps16

Annotated activities:
1. activity of Vps16 [cell fractionation, cell-based assay, direct assay, immunodetection assay, over expression analysis, qualitative western immunoblotting, wide-field fluorescence microscopy: PMID 17027648]
   occurs in: presynapse (part of brain) [PMID 17027648]